Polypeptide chain elongation in Rickettsia massiliae (strain Mtu5)

Class: Protein biosynthesis

Member: Elongation factor P, gene efp (RMA_0329), UniProt A8F0Z8
  Location: Cytoplasm
  Function: Involved in peptide bond synthesis. Stimulates efficient translation and peptide-bond synthesis on native or reconstituted 70S ribosomes in vitro. Probably functions indirectly by altering the affinity of the ribosome for aminoacyl-tRNA, thus increasing their reactivity as acceptors for peptidyl transferase.
  Evidence for the pathway: by sequence model
